Copper Sulfate
Brachionus plicatilis, Comparative Toxicogenomics Database, MeSH D019327

Effects on cell and tissue processes:
- Copper Sulfate affects regulation of cellular response to stress (PMID 1676954)
